OptFlux repository model iLB1027: Cofactor biosynthesis: Thiamine (B1)
Organism: an organism that the file does not name
14 reactions and 11 genes.
The model file names no subsystems; reactions are grouped by the subsystem or pathway that their identifiers have in BiGG, VMH, KEGG or MetaCyc, so a group may be only a fragment of its pathway.

- Glycine + Oxygen → Iminoglycine + Hydrogen peroxide in the chloroplast. Glycine oxidase (ThiO), encoded by G_308949.
- Thiamine biosynthesis intermediate 5 + Iminoglycine + 1-Deoxy-D-xylulose 5-phosphate → Thiamine biosynthesis intermediate 1 + H+ + 2 H2O + 2-[(2R,5Z)-2-Carboxy-4-methylthiazol-5(2H)-ylidene]ethyl phosphate in the chloroplast. 1-deoxy-D-xylulose 5-phosphate:thiol sulfurtransferase (ThiG), encoded by G_500160.
- 2-[(2R,5Z)-2-Carboxy-4-methylthiazol-5(2H)-ylidene]ethyl phosphate → 4-Methyl-5-[2-(phosphonooxy)ethyl]-1,3-thiazole-2-carboxylate in the chloroplast. Thiazole tautomerase (TenI), encoded by G_306036.
- 2-Methyl-4-amino-5-hydroxymethylpyrimidine diphosphate + 2 H+ + 4-Methyl-5-[2-(phosphonooxy)ethyl]-1,3-thiazole-2-carboxylate → Thiamin monophosphate + CO2 + Diphosphate in the chloroplast. Thiamine-phosphate diphosphorylase (EC 2.5.1.3), encoded by G_306506.
- Thiamin monophosphate + H2O → Thiamine + Phosphate in the chloroplast. Thiamine-phosphate phosphohydrolase, encoded by G_303955.
- Thiamine biosynthesis intermediate 1 + H+ + ATP → Diphosphate + Thiamine biosynthesis intermediate 4 in the chloroplast. ThiS adenylyltransferase sulfur carrier protein, encoded by G_306034 and G_YP_874448_._1.
- Thiamine biosynthesis intermediate 3 + NADPH + Thiamine biosynthesis intermediate 4 → Thiamine biosynthesis intermediate 5 + Thiamine biosynthesis intermediate 2 + NADP+ + AMP in the chloroplast. Thiamine biosynthesis protein ThiI, no gene assigned.
- L-Cysteine + Thiamine biosynthesis intermediate 2 → H+ + L-Alanine + Thiamine biosynthesis intermediate 3 in the chloroplast. Cysteine desulfurase (EC 4.4.1.1, 4.4.1.28, 4.4.1.8), encoded by G_306695.
- H2O + Iminoglycine → Glyoxylate + NH4+ in the chloroplast. Glycine oxidase, encoded by G_308949.
- H2O + 4-Amino-5-aminomethyl-2-methylpyrimidine → NH4+ + 4-Amino-5-hydroxymethyl-2-methylpyrimidine in the cytoplasm. Aminopyrimidine aminohydrolase, encoded by G_301752.
- Thiamin triphosphate + H2O → H+ + Thiamin diphosphate + Phosphate in the chloroplast. Thiamine-triphosphatase, encoded by G_306392.
- S-Adenosyl-L-methionine + 5-Amino-1-(5-phospho-D-ribosyl)imidazole → Carbon monoxide + Formate + 5-Deoxyadenosine + 2 H+ + L-Methionine + 4-Amino-2-methyl-5-phosphomethylpyrimidine in the chloroplast. 4-amino-2-methyl-5-phosphomethylpyrimidine synthetase, encoded by G_308674.
- ATP + 4-Amino-2-methyl-5-phosphomethylpyrimidine → 2-Methyl-4-amino-5-hydroxymethylpyrimidine diphosphate + ADP in the chloroplast. Phosphomethylpyrimidine kinase (EC 2.7.4.7), encoded by G_306506.
- 4-Amino-5-hydroxymethyl-2-methylpyrimidine + ATP → H+ + ADP + 4-Amino-2-methyl-5-phosphomethylpyrimidine in the chloroplast. Thiaminase, encoded by G_306506.